Organism: Arabidopsis thaliana
Source: PlantGSEA

Genes (87):
BGLU18, AT3G55390, AIG1, AT3G54400, CRK22, AT5G37690, AT1G68570, SRO5, MKK5, EMB2775, ACS7, XTH25, RAB18, TIP3;1, OPT1, AT1G66800, SRG1, DBP1, AT1G21010, RWP1, BGLU19, AT1G09300, PAP85, HSP17.6A, AT5G12010,
AT5G53480, AT3G04320, PDLP8, AT2G15760, AT5G02230, PERK13, AT5G61310, AT5G52580, AT1G05510, AT4G28200, BGLU40, RLK, AT4G32915, E12A11, JKD, ZAT11, AT4G36680, AT3G63040, EXPA4, LTP3, GSTU19, TK1b, PDF2.1, AT5G44400, FAR4,
AT5G63150, AT1G43910, AT3G56290, AT1G59860, AT3G12830, AT4G18280, HR4, ATPMEPCRB, MYB77, FLP, AGL20, GTG2, AT5G19970, JRG21, AT3G02480, AT3G13310, AT1G57630, PR-1-LIKE, AT5G35940, AT5G65120, ATC, MES11, AT1G65510, ATE2F2, DHS,
TH8, ATS1, RLP1, AT4G10280, AT3G50640, AT4G28440, AT5G13030, AT5G47610, AT5G18760, LPLAT2, AT3G63090, AIG2

Set: LIU_AGL24_UP
Upregulated -AGL24 -genes by microarray analysis (Table S1 PubmedID:18339670)
Collection: Literature
